octachlorostyrene
Homo sapiens, Comparative Toxicogenomics Database, MeSH C014138

Octachlorostyrene results in increased expression of mRNA:
- GSTM1, HMOX1, NQO1 (PMID 18036774)

Octachlorostyrene results in increased activity of protein:
- CASP3 (PMID 18036774)
- NR1I3 (PMID 28927721)
